Caption: Effects of regulatory proteins and metabolites on C. difficile toxin synthesis. The metabolites that activate each regulatory protein is indicated: FBP, Fructose-1,6-bisphosphate; BCCAs, branch chain amino acids (Isoleucine, Valine, Leucine); NAD, Nicotinamide adenine dinucleotide. Alternative reductive pathways include glycine reductase (GR) pathway, butyrate production and succinate utilization pathway. Square boxes correspond to alternative σ factors while oval boxes are transcriptional regulators. Triangles are toxins. Arrowed lines indicate positive controls while lines ending with a bar across correspond to negative controls. Dashed arrows indicate mechanisms that are not fully understood.
Paper: The Regulatory Networks That Control Clostridium difficile Toxin Synthesis. Isabelle Martin-Verstraete, et al. Toxins (Basel). 2016 May;8(5):153. PMC4885068, Figure 2
Pathway figure: Effects of regulatory proteins and metabolites on C
